gstm.3 (ZFIN:ZDB-GENE-050309-24)
GO-CAM causal activity model. Organism: Danio rerio.

Annotated activities:
- gstm.3 has glutathione transferase activity [direct assay: PMID 25461745]